Regulon: RAP1 regulon
Organism: Saccharomyces cerevisiae S288c
Source: YEASTRACT+ (part 2 of 3)
Targets: 3658 genes: 1702 with DNA binding evidence, 2874 with expression evidence, 918 with both
Sign: positive means that the factor raises the gene's expression
Systematic name: YNL216W
Product: DNA-binding transcription factor RAP1

PTP1, SSB1, RPL35A, YDL186W, RPL41A, MRX19, SFA1, RPL35B, SRF1, STF1, RPP1B, RPL13A, RXT3, RPS29B, TSR1, SLM3, GPD1, SES1, RPS11A, KRS1, ENA1, LCB2, AIM7, RPS13, TVP15,
SND1, CCT6, SWM1, PMP3, PRO1, YCG1, SPT3, SHE9, PDR15, SIZ1, RPS17B, ADA2, RPS18A, UGO1, RPL27B, RPL37B, PLM2, RMD6, HAT2, RPL12A, MAK10, GLY1, IES6, ANP1, UTR5,
HYP2, YEL023C, GCN4, YEL008W, MIT1, YPT31, FIR1, ZRG8, YER034W, SPO73, RPL34A, RPS24A, SER3, SPR6, SLX8, RPL23B, RPS26B, YER158C, CCA1, RPH1, ZNF1, RPL22B, MIL1, EPL1, BUD27,
GAT1, MDJ1, YFL015C, HSP12, RPL2A, RRT5, RPL29, RPS26A, RPL9A, RRT6, RPL1B, MON1, RPS2, CDC20, SNF4, VPS73, RPL28, GUP1, RPL7A, HSF1, RPL24A, RPL30, BRP1, RPS25A, RPL26B,
YGR050C, RPL11B, YGR117C, RPS23A, RPL24B, GPC1, NSR1, PDX1, YCH1, ADE3, UPA1, CBP2, YHL037C, RPL8A, GUT1, DUR3, RPS20, HSE1, RPL14B, TDA3, RPL27A, ERC1, HXT5, LSM12, CIA2,
RPL42B, CHS7, RPS4B, MNL1, MLP2, RPL40A, RPL16A, CSM2, QDR2, RPS24B, SEC6, RGI2, YIL055C, YIL054W, GPP1, RPL34B, MMF1, RPL2B, RPR2, YIR016W, SOP4, RPS14B, RPS22A, RPL39, ATG27,
RPL17B, RPA34, RPS21B, MRS3, PHS1, MRPL49, YJL028W, YJL027C, SSC1, APS2, PTK2, OPI3, MOG1, RPL43B, YJR115W, IBA57, RPS5, SGM1, MCM22, HOM6, HIR3, RPS4A, MNN4, LOT5, FAS1,
RPL17A, STE3, LST4, APE2, RPS27A, GPM1, NNR2, MCR1, YKL097C, CWP2, RRP14, PTM1, ATP7, PUT3, RPL14A, RPL40B, FLO10, RPL8B, UBI4, ENT4, RTT109, DNM1, CMS1, THI73, STU2,
YLR046C, FRE8, FRS1, RPL22A, BUD20, RPL10, LCL2, CCW12, HOG1, SLS1, RRN5, RPS31, TOS4, FRE1, YEF3, RPS28B, CTS1, YLR287C, RPS30A, MEC3, RPL38, RPS25B, RPP0, RPL26A, REH1,
RPS29A, CCW14, BDF1, DUS3, BER1, DIF1, CAR2, RPS1A, SIR3, RPL6B, SST2, RIF2, RPL6A, TCB3, TEM1, RPS1B, RPS18B, YML6, RPS17A, PLB1, ADI1, SEC59, BUD22, PEX12, YMR027W,
AIP1, MUB1, SAS2, ECM16, RPL13B, RPS16A, FDO1, RPL36A, PFK2, YMR206W, MRE11, MRPL44, RPS10B, PEP5, RPL20A, ZRC1, YMR265C, GSR1, LCB1, PEX6, MDJ2, SKP2, ZIM17, RPS19B, RPL18B,
CAF40, TEX1, RAP1, YNL190W, RPS3, YNL162W-A, RPL42A, YCK2, GIM3, PGA2, YNL143C, AVT4, RPS7B, RPL9B, EFM6, YNL011C, PFK27, MED7, RPL25, RPS19A, RPL18A, SHR5, ZEO1, YOL085C, ATG19,
MAM3, DDR2, RPS15, RPP2A, WHI2, SGT1, RPS7A, RAS1, CEX1, AZF1, UBP2, CAT5, YRR1, GAC1, FYV12, SER1, RPL33B, YOR268C, PAC1, YOR292C, RPS10A, RAX1, YOR302W, CPA1, RPL20B,
FAA1, TEA1, YOR338W, RPA43, YOR342C, TYE7, GDS1, HAP5, VTS1, YOR365C, SCP1, RPS12, ALG5, NEW1, FLC1, RPL1A, CSM4, ETL1, RPL7B, GUP2, DAP1, YPL162C, BEM4, KES1, RPL33A,
RPL5, CAR1, RPS9A, RPL21B, IRC15, SWI1, HAA1, CSR2, GLN1, PUF2, RPL43A, MRL1, TEF1, RPL11A, PRE2, COG4, ISR1, DBF20, NAT3, RPS23B, NCE102, SGV1, FLC2, OAF1, CDC19,
FUN19, ROX3, RPL32, RPL23A, ALG3, KTI11, YEL1, YBL029C-A, YBL028C, RPL19B, PIM1, HAP3, RPS11B, ORC2, RPL19A, AAC3, SIP4, PRY1, PRY3, MTR4, CHM7, ECM19, YBR196C-A, YCR024C-B, MIN10,
YGL188C-A, DPI8, YLR264C-A, YLR285C-A, YLR406C-A, YMR230W-A, YNL067W-B, KSH1, YOR161C-C, COA2, YBL071C-B, YBR196C-B, YJL077W-B, YLR412C-A, YJL077W-A

ChIP - seq (direct evidence; PMID 37769255). Strain W303. Condition: YPD medium. Genes bound (441):
TEF2, RPS6B, NTC20, RPS9B, RPL21A, YBR191W-A, PCA1, HMLALPHA2, HMLALPHA1, SRO9, GFD2, HIS4, CWH36, LDB16, RPS14A, MATALPHA2, MATALPHA1, CPR4, SSB1, RPL35A, PPH22, YDL186W, RPL41A, SFA1, RPL35B,
RPL41B, SRF1, RPP1B, RPS16B, RPL13A, RXT3, RPL31A, RPS29B, TSR1, RPS11A, EHD3, KRS1, TGL2, LCB2, RPS13, TVP15, YDR109C, FOB1, CCW22, YCF1, CCT6, NUP42, HSP78, AKR1, PEX10,
PMP3, PRO1, CFT1, SSF2, UTP4, YCG1, MUS81, CIN10, RVS167, SHE9, PDR15, ADE8, SIZ1, RPL12B, RPS17B, ADA2, RPS18A, UGO1, RPL27B, TRS31, RIB3, VPS3, RPL37B, PLM2, API2,
RMD6, HAT2, RPL12A, GLY1, UTR5, HYP2, MTC7, MCM3, YEL023C, GCN4, YEL008W, YPT31, FIR1, ZRG8, YER034W, SAP1, RPL34A, RPS24A, DOT6, UBP9, RPS8B, SLX8, RPL23B, YER137C, LSM5,
CCA1, RPH1, RPL22B, MIL1, BUD27, MDJ1, RRT5, QCR6, RPL9A, MRM2, RPL1B, RPS2, SNF4, RPL28, GUP1, RPL7A, MPS2, HSF1, RPL30, RPL26B, YGR050C, MRP13, RPL11B, DBF2, YGR117C,
RPS23A, RPL24B, NSR1, YGR160W, TDH3, ADE3, PET54, PHO81, ENO1, UPA1, YRF1-3, CBP2, RPL8A, RPL14B, TDA3, RPL27A, DIA4, RPS27B, ECM12, YHR033W, CIA2, RPL42B, CHS7, YHR173C, CTR2,
RPS4B, MNL1, MLP2, RPL40A, FLX1, RPL16A, QDR2, SGA1, RPS24B, RGI2, YIL055C, YIL054W, RPL34B, SYG1, BCY1, RPL2B, INP51, YIL001W, YIR016W, LAA1, SOP4, RPS14B, ATG27, RPA34, GLG2,
RPS21B, YJL135W, MRS3, MRPL49, RNR2, APS2, PTK2, OPI3, MOG1, RPL43B, YJR115W, RPS5, NMD5, SGM1, HOM6, RPS4A, YJR146W, FRE2, UBA1, MNN4, RPL17A, STE3, LST4, ZRT3, RPS27A,
GPM1, NNR2, MCR1, PGM1, CWP2, YJU2, RRP14, TEF4, PTM1, TTI1, RPL14A, YKR040C, RPS21A, SRP40, RPL40B, VBA5, PAU18, FRE6, RPL8B, UBI4, DNM1, CMS1, THI73, SSL1, IZH3,
RPL15A, FRE8, RPS0B, RPL22A, BMT6, CDC45, LCL2, SEN2, YLR112W, YLR149C-A, RPS31, TOS4, RPL37A, CRR1, FRE1, YEF3, YLR255C, HAP1, RPS30A, EXG1, RPL38, YLR339C, RPP0, RPL26A, RPS22B,
REH1, RPS29A, CCW14, BDF1, YLR400W, DUS3, YLR402W, RPS1A, RPL6B, SST2, ERG13, YML089C, UFO1, RPL6A, TEM1, RPS1B, SUR7, RPS18B, YML6, RPS17A, PLB1, BUD22, ERG5, PEX12, YMR027W,
YMR086C-A, PDL32, AIP1, UTP15, MUB1, ASC1, SAS2, ECM16, YMR141C, RPL13B, RPS16A, FDO1, YMR193C-A, RPL36A, MRE11, RPS10B, PEP5, RPL20A, ZRC1, GTO3, YMR265C, RSN1, GSR1, YMR304C-A, PEX6,
SKP2, RPS19B, RPL18B, CAF40, TEX1, NRD1, RPS3, BNI5, YNL165W, RPL42A, YCK2, AVT4, RPS7B, RPL16B, RPL9B, KTR5, YNL011C, PYP1, MRP7, HRB1, PET8, RCF2, PAU6, ENB1, YGK3,
RPL25, HRP1, RPS19A, ZEO1, DDR2, HMS1, NOB1, SGT1, RPS7A, CRC1, AZF1, UBP2, RPL33B, YOR268C, PAC1, FSF1, YTM1, HEM4, YOR292C, RPS10A, YOR302W, RPL20B, FAA1, YOR338W, RPA43,
CIN1, VTS1, YOR365C, SCP1, RPS12, RPL36B, ALG5, NEW1, RPL1A, ETL1, RPL7B, DAP1, YPL162C, KES1, POC4, RPL33A, RPL5, EEB1, RPS6A, RPS9A, GCR1, CSR2, PUF2, RPL43A, BRR1,
TEF1, RPL11A, PRE2, COG4, ISR1, RPC40, DBF20, NAT3, RPS23B, OAF1, FUN19, SSA1, EFB1, VPS8, YBL109W, ROX3, RPL23A, ALG3, KTI11, SKT5, YEL1, YBL053W, YBL029C-A, PIM1, YBR032W,
RPS11B, ORC2, RPL19A, AAC3, SIP4, PRY3, CHM7, UBX6, YBR196C-A, YCR024C-B, YDR246W-A, MIN10, YGL188C-A, YIL134C-A, YIL046W-A, DPI8, YKL096C-B, YLR264C-A, KSH1, YOR032W-A, YOR161C-C, SPO24, YBL071C-B, NAG1, YJL077W-A,
YBR076C-A, YEL053W-A, YEL034C-A, YEL020C-B, YEL008C-A, YER088W-B, YER158W-A, YGL123C-A, YIL100C-A, YIL068W-A, YJR140W-A, YKL156C-A, YLL044W, YLR299C-A, YMR013C-A, YOL085W-A

ChEC-seq2 (direct evidence; PMID 37905156). Strain BY4741. Condition: Control. Genes bound (640):
VID24, SND3, CYC8, TKL2, TEF2, TPS1, ARL1, UBS1, FZO1, DTR1, RPS6B, YPC1, NTC20, RPS9B, YBR190W, RPL21A, PGI1, COS111, PCA1, PHO89, SRO9, GFD2, AGP1, KCC4, YCR006C,
ADP1, PGK1, PMP1, RPS14A, CPR4, RDS1, YDL241W, SSB1, RPL35A, PPH22, YDL186W, RPL41A, UGX2, SFA1, RPL35B, RPL41B, SRF1, RPP1B, YDL129W, RPS16B, RPL13A, RXT3, RPL31A, RPS29B, TSR1,
GPR1, GPD1, GPM2, RPS11A, EHD3, KRS1, ENA1, RSM10, NRG1, HEM13, BAP3, HEM12, TPI1, CDC34, LCB2, RPS13, SED1, TVP15, ALT2, VBA4, YCF1, RGP1, SND1, CCT6, NUP42,
HSP78, AKR1, PEX10, TLD1, PMP3, PRO1, CFT1, PFU1, PMT7, GIC2, SEM1, CIN10, RVS167, SHE9, ADE8, SIZ1, RPL12B, APT2, YDR442W, RPS17B, ADA2, UTP6, RPS18A, UGO1, RPL27B,
RIB3, RPL37B, PLM2, RMD6, HAT2, RPL12A, GLY1, YEL045C, IES6, HYP2, YEL023C, MIT1, MIG3, YPT31, FIR1, ZRG8, YER034W, EDC2, SAP1, PIC2, RPL34A, THO1, ICL1, SER3, DOT6,
YER097W, UBP9, AST2, SLX8, RPL23B, RPS26B, YER137C, YER158C, BCK2, CCA1, RPH1, RPL22B, MIL1, EPL1, BUD27, FRS2, GAT1, MDJ1, IGD1, FAB1, RPL2A, RPL29, PMR1, CUP2, RCK1,
RPL9A, MRM2, RPL1B, SOH1, MON1, RPS2, GPG1, SNF4, VPS73, RPL28, GUP1, SCY1, MPS2, HSF1, YGL072C, AFT1, HEM2, PNC1, VIR1, RPL24A, RPL30, RPS25A, GSC2, TIM21, RPL26B,
NQM1, YGR050C, RPL11B, DBF2, DRN1, VAS1, YGR117C, RPS23A, SKN1, GPC1, NSR1, RNR4, TDH3, ADE3, RTA1, RPS0A, PHO81, ENO1, MTM1, RAD2, UPA1, CBP2, MUP3, RPL8A, RPS20,
RPL14B, TDA3, RPL27A, RPS27B, ECM12, YHR033W, HXT5, CIA2, RPL42B, CHS7, ENO2, RPS4B, MNL1, MLP2, RPL40A, RPL16A, QDR2, RHO3, SEC24, YIL108W, RPS24B, RGI2, YIL055C, YIL054W, GPP1,
RPL34B, SYG1, MET30, RPL2B, INP51, YIL001W, YIR016W, MET28, YAP5, OPT1, PEX2, LAA1, SOP4, RPS14B, RPS22A, RPL39, ATG27, RPL17B, HSP150, SNA3, DAS1, RPA34, RPS21B, YJL135W, LCB3,
MRS3, YJL107C, MRPL49, RNR2, APS2, PTK2, RPL43B, RSM7, YJR115W, RPS5, NMD5, SGM1, HOM6, RPS4A, YJR146W, HMS2, MNN4, RPL17A, STE3, LST4, ZRT3, RPS27A, GPM1, NNR2, MCR1,
CWP2, CWP1, RRP14, TEF4, MSN4, FBA1, NFU1, PTM1, TTI1, IXR1, YKL030W, MAE1, TFA1, ATP7, PUT3, UFD4, MRT4, RPL14A, OSH6, RPS21A, TIF1, SRP40, PTR2, RPL40B, PCK1,
FRE6, RPL8B, UBI4, COX19, DNM1, CMS1, THI73, SSL1, IZH3, ADE16, RPL15A, YLR030W, PDC1, FRE8, RPS0B, RPL22A, BUD20, RPL10, GIS3, CDC45, LCL2, CCW12, YLR112W, SEC10, RPS31,
TOS4, RPL37A, YEF3, YLR255C, HAP1, PIG1, MCM5, CTS1, RPS30A, GSP1, EXG1, ATG39, MRPL15, RPL38, YLR326W, RPS25B, VRP1, RPP0, RPL26A, SEC61, CSR1, REH1, CCW14, BDF1, YLR400W,
DUS3, YLR402W, RPL31B, GAG1, DIF1, CAR2, RPS1A, VMA6, RPL6B, SST2, PHO84, YML122C, GTR1, YML089C, UFO1, ATP18, TDA9, RPL6A, TEM1, RPS1B, RPS18B, YML6, RPS17A, PLB1, SEC59,
BUD22, ERG5, PEX12, YMR027W, YMR086C-A, PDL32, AIP1, UTP15, MUB1, LAF1, SPG4, ASC1, SAS2, ECM16, RPL13B, RPS16A, FDO1, YMR193C-A, RPL36A, PFK2, YMR206W, RPS10B, PEP5, RPL20A, ZRC1,
GSR1, PEX6, SKP2, RPS19B, RPL18B, CAF40, ALP1, LYP1, RAP1, YNL190W, UBP10, RPS3, BNI5, YNL165W, RPL42A, YCK2, INN1, PGA2, MFA2, MPF1, AVT4, RPS7B, TPM1, NIS1, RPL16B,
RPL9B, KTR5, CRZ1, YNL011C, PYP1, MRP7, HRB1, PHO91, YNR014W, RCF2, PFK27, MED7, HRT1, YGK3, RPL25, MDH2, TRM13, TRM11, HRP1, RPS19A, RPL18A, MDY2, ZEO1, ADH1, ATG19,
MAM3, GPD2, DDR2, RPS15, RPP2A, MDM38, MIM1, LAG2, DIS3, TAT2, HTZ1, HMS1, WHI2, NOB1, SGT1, RPS7A, NUP1, KTR1, CRC1, RAS1, OST2, PIN2, AZF1, UBP2, PNS1,
GAC1, RPS30B, SER1, TUF1, WTM1, RPL33B, IRC13, DFR1, YOR268C, PAC1, SNF2, YPK9, YOR292C, RPS10A, MBF1, BUD7, YOR302W, CPA1, RPL20B, COT1, FAA1, SNC2, PDR10, RPA43, RPA190,
YOR342C, TYE7, CIN1, MSC6, VTS1, YOR365C, SCP1, RPS12, FIT2, ATG41, RPL36B, SSO1, FAS2, YPL229W, ALG5, NEW1, RPL1A, ETL1, RPL7B, GUP2, YPL162C, KES1, POC4, RPL33A, RPL5,
EEB1, RPS6A, MOT1, RPS9A, RPL21B, GCR1, YPL068C, RGL1, PHO85, TRM44, SKS1, YPL025C, RMI1, IRC15, SWI1, HAL1, CMR3, APL4, CSR2, PUF2, RPL43A, BRR1, TEF1, RPL11A, PRE2,
COG4, ISR1, RPC40, DBF20, MRI1, NAT3, RPS23B, NOC4, ASN1, NCE102, KRE6, SGV1, AQY1, OAF1, CDC19, FUN19, POP5, VPS8, ECM21, ROX3, RPL23A, ALG3, YBL081W, RPS8A, KTI11,
SKT5, YEL1, MOH1, COR1, YBL044W, ECM13, YBL029C-A, YBL028C, RPL19B, PIM1, RRN6, FMT1, RPS11B, ORC2, TIP1, BAP2, SLM4, ECM33, RPL19A, AAC3, DPB11, SIP4, IML2, PRY1, PRY3,
IRC8, CHM7, VPS53, YBR182C-A, YBR196C-A, YER053C-A, YGL007C-A, MIN10, YGL188C-A, YIL046W-A, DPI8, YLR264C-A, YLR406C-A, AMK1, KSH1, MIP6, YOR032W-A, YOR161C-C, COA2, SPO24, YBL071C-B, YBR196C-B, NAG1, MEO1, YJL077W-A,
YBR076C-A, YBR126W-B, YEL020C-B, YEL008C-A, YER088W-B, YER158W-A, YFL015W-A, YHR032W-A, YIL068W-A, YJR140W-A, YLR299C-A, YMR013C-A, YOL085W-A, YOR186C-A, YPL250W-A

Northern blot - wt vs TF mutant (indirect evidence; Graham 1999, PMID 10523636). Strain NCYC 1445. Condition: SC medium; mid-log phase. Genes positively regulated (1):
PGK1

lacZ - wt vs TF mutant (indirect evidence; Park 1999, PMID 10559172). Strain S288c. Condition: proline/proline+oxalurate. Genes positively regulated (1):
CAR2

lacZ - wt vs TF mutant (indirect evidence; Jiao 2002, PMID 11788965). Strain S288c. Condition: SPO (sporulation) medium. Genes positively regulated (1):
REC102

 (Bernstein 2004, PMID 15345046). Strain S288c. Genes regulated, sign not stated (4):
RPS22A, RPL22A, RPS15, RPS11B

Microarray analysis - wt vs TF mutant (indirect evidence; Yarragudi 2007, PMID 17158163). Strain W303a. Condition: Exponentially growing cells (OD600= 0.8 - 1.2) grown in YPD for 1 hour at 37.C. Genes positively regulated (13):
YRA1, FCY2, RPL17B, TEF4, RPS25B, RPS22B, RPS1A, ASC1, RPL18B, DBP2, RPL7B, YBL083C, RPL4A

Microarray analysis - wt vs TF mutant (indirect evidence; Yarragudi 2007, PMID 17158163). Strain W303a. Condition: Exponentially growing cells (OD600= 0.8 - 1.2) grown in YPD for 1 hour at 37.C. Genes negatively regulated (4):
YLL067C, ALD3, SNC1, IAI11

Northern blot - wt vs TF mutant (indirect evidence; Tomar 2008, PMID 18480842). Strain S288c. Condition: Methylmethane sulfonate stress. Genes positively regulated (4):
RNR4, RNR3, RNR2, HUG1

lacZ - wt vs TF mutant (indirect evidence; Moehle 1991, PMID 2017175). Strain S288c. Condition: histidine starvation. Genes positively regulated (2):
RPS14A, RPS16A

lacZ - wt vs TF mutant (indirect evidence; Moehle 1991, PMID 2017175). Strain S288c. Condition: YPD medium; mid-log phase. Genes positively regulated (1):
RPL16A

Microarray analysis - wt vs TF mutant (indirect evidence; Reimand 2010, PMID 20385592). Strain S288c. Condition: YPD medium; mid-log phase. Genes positively regulated (1):
YAL042C-A

Microarray analysis - wt vs TF mutant (indirect evidence; Reimand 2010, PMID 20385592). Strain S288c. Condition: YPD medium; mid-log phase. Genes negatively regulated (3):
YDR034C-D, YGR161C-D, YDR210C-D

RT-PCR - wt vs TF mutant (indirect evidence; Platt 2013, PMID 23756653). Strain S288c. Condition: Senescence. Genes positively regulated (2):
MDH1, IDH2

 (Buchman 1988, PMID 3072472). Strain S288c. Genes regulated, sign not stated (3):
ENO1, TEL1, LSR1

 (Shore 1987, PMID 3315231). Strain S288c. Genes regulated, sign not stated (4):
HMLALPHA2, HMLALPHA1, MATALPHA2, MATALPHA1

 (Schüller 1994, PMID 7925441). Strain S288c. Genes regulated, sign not stated (1):
FAS2

 (Graham 1994, PMID 7934900). Strain S288c. Genes regulated, sign not stated (1):
RAP1

 (Yagi 1994, PMID 8075210). Strain S288c. Genes regulated, sign not stated (1):
TDH3

Enzyme activity - wt vs mutant promoter sequence (indirect evidence; Dubois 1997, PMID 9065690). Strain S288c. Condition: cells grown on ammonia (basal, repressing conditions). Genes positively regulated (1):
CAR1

Microarray analysis - wt vs TF overexpression (indirect evidence; Chua 2006, PMID 16880382). Condition: Cells grown in selective medium supplemented with 2% raffinose before induction with 2% galactose for 3 h. Genes positively regulated (246):
PAU8, SEO1, YAL064W, VID24, RAD16, AIM4, ERT1, VVS1, MTC4, PHO89, GEX1, KTA1, STE50, LEU2, RER1, CIT2, PET18, MATALPHA2, RRT12, PTC6, HMRA2, GIT1, PAU3, GUD1, YDL199C,
AIT1, COP1, RDI1, DUN1, GPM2, RMD1, ENA2, TGL2, YDR061W, FMP16, CPR1, ARG82, CTA1, YDR262W, DON1, MUS81, DIT1, PAU10, DLD3, SDD1, YAT2, MIG3, FIR1, PHM8, KRE29,
ICL1, ICP55, AVT6, YER138W-A, UBP5, RAD4, DMC1, COS4, AGP3, CAK1, PAU5, HSP12, YFH7, GSY1, YGL262W, PAU11, YPS5, SIP2, ATG1, TOS3, AMS1, RRT6, CWC23, GPG1, TOS8,
NBP35, YGL081W, YGL039W, UGA1, RPS25A, NQM1, ROM1, CTT1, CLD1, YGR126W, RTS3, RNR4, CCH1, AZR1, SOL4, BUD32, MAL13, COS8, PCL5, HXT5, YHR112C, YHR138C, SPS100, YHR140W, OYE2,
CRG1, YHR210C, PAU14, CSS1, SSL2, OM45, PRM5, PFK26, SGA1, RNR3, PRM2, PDR11, FLO11, MND2, DAL1, PAU15, YIR042C, YIR044C, PAU1, ACO2, HSP150, REC107, BNA1, ISY1, IME1,
TDA4, IML1, YJR142W, PAU16, PXA2, PIR1, HOT13, HCS1, FOX2, TRK2, YSR3, VBA5, PAU18, JLP1, YCT1, COF1, GRC3, THI73, EMP46, YLR108C, RKM5, RMP1, IDP2, TFS1, CCC1,
THI7, LIP2, UBC12, CDA1, MAG2, PAU4, YML053C, CAT2, TRM12, STB2, BUB2, SRT1, FOL3, ALD3, SIP18, MMT1, CTL1, INP1, UBP8, BCH1, HOR7, YMR262W, SNO4, PAU19, RIM21,
MSB3, MET2, BSC4, YTP1, YNL234W, RAP1, YNL208W, PBR1, YNL146W, MEP2, NIS1, MLF3, COG5, SEC12, SOL1, BIO3, FRE4, YNR068C, BDS1, PAU20, IMA2, FRE7, RIB4, SPO21, YOL075C,
INP54, GSH2, YOL024W, CRC1, SPR1, THI72, RCN2, YOR292C, COT1, SNC2, PDR10, AMF1, FRE3, FIT2, FIT3, YOR389W, HSP33, PAU21, YPL278C, YPL277C, GUP2, OYE3, REC8, SRO7, SPE3,
MRL1, GRS2, ASR1, THI22, DPB2, ACS1, BOL3, FRT2, LDS1, SSA3, MOH1, RCR1, YBR013C, GRX7, FUR4, HSP26, IST2, CHM7, SDH9, YLL017W, MIP6

Microarray analysis - wt vs TF overexpression (indirect evidence; Chua 2006, PMID 16880382). Condition: Cells grown in selective medium supplemented with 2% raffinose before induction with 2% galactose for 3 h. Genes negatively regulated (186):
YBR090C, MRPS9, NPL4, MBA1, KTR4, YBR220C, BIK1, YCL002C, THR4, ADH7, HO, GCS1, FMP45, CDC13, ARF1, RPL41B, EXP1, BRE1, COX9, SLC1, KNH1, GCV1, BAP3, PAA1, MRPL1,
SAC6, MTQ2, KGD2, HMO1, SDH4, NVJ3, SPR28, YDR249C, DPP1, MRPL35, ARO80, CAD1, HSP31, STL1, HAT2, GLY1, RIP1, URA3, YER010C, HMF1, ILV1, PTC2, OXA1, FAU1, AGX1,
QCR6, HXK1, RMR1, EDC1, COX4, RSM23, OLE1, ALG13, DST1, SCW11, RPN14, MSB2, SCM4, ASK10, CYS4, CHO2, YGR226C, DIE2, YHB1, GND2, RAD2, ECM12, MSR1, HXT4, EPT1,
MRPL6, EGD2, SUC2, QDR2, SQT1, DCG1, YJL218W, ELO1, ATP12, ASG7, INO1, MEF2, SSC1, CYC1, IBA57, EFM3, UBA1, FAS1, APE2, NNR2, HAP4, CWP2, MDH1, YKL033W-A, RAM2,
SFT1, MIC60, BET3, SDH2, RPL15A, YLR031W, EMP70, CCW12, USB1, CKI1, SAM1, MSS51, EST1, HSP60, SPH1, ILV5, CSR1, CST9, DUS3, INA1, NDI1, SMA2, SUR7, PRP39, GLO1,
PLB2, SEC59, ASC1, EPO1, STO1, ATG16, GCV2, TOM40, PET111, SAP30, FET4, ATP11, MRPS18, MRPL10, PPN2, MRX7, FMP41, IBD2, YGP1, ALF1, DBP2, FKH2, RPL9B, GCD10, YIP3,
NRM1, ACC1, NDJ1, ARG1, TAT2, CSI2, CYT1, PTC5, SRL1, RBL2, SFG1, MSC6, GDH1, SAM3, VIK1, FAS2, CBP3, IPL1, TYW1, MRPL40, COX11, ATP4, PDH1, MEP3, BDH1,
GCV3, FUN14, FUI1, ACH1, CDS1, PDX3, SCO1, ATP3, MPM1, ZAP1, IRC8

Microarray analysis - WT vs TF Deletion (indirect evidence; Yarragudi 2007, PMID 17158163). Strain W303a. Condition: Grown in complete synthetic medium (CSM) when selection was required, or in rich medium (YPD) at 30°C. Temperature shift experiment: exponentially growing yeast cells grown in YPD (A600 = 0.8 − 1.2) at 37°C for 1 h. Transcription factor gene deletion. Genes negatively regulated (106):
ATG14, MRPL27, FUS1, BPH1, TAF2, HMRA2, YDL199C, QRI7, BUG1, UBX3, MTF2, RAD28, YDR131C, HST4, CAB5, RAV2, IVY1, YDR230W, MGP12, UBX5, ARO10, IAT4, SPT3, SNX41, MRPL28,
YEL023C, PIC2, DDI1, AGX1, CAK1, GYP8, PES4, IRC6, YGL188C, LIF1, YGR127W, BTN2, CBP4, YGR182C, MPC3, APL6, MSR1, ARO9, SSP1, IST3, YIR043C, YJL218W, YJL206C, MHO1, CAL4,
PET191, IME1, XPT1, PXA2, YKL177W, YKL066W, MDM35, HCS1, YKR012C, VPS501, VPS13, MNL2, SRN2, PUS5, IDP2, RFX1, FAR10, PUT7, YLR294C, CDA1, CIS1, CST9, BLS1, TAF8, AIM33,
SPO20, RCH1, SAM37, KAR5, EUC1, SIP18, JNM1, AAD14, ALP1, SIN4, ASI3, PPG1, SPT20, PKH2, YOL099C, COQ3, AIM39, YOR097C, YOR121C, HIS3, YOR203W, YOR292C, MDL2, YPL113C, MFM1,
SRL4, PEX22, SSA3, TEC1, YJL070C, IRC18

Microarray analysis - WT vs TF Deletion (indirect evidence; Yarragudi 2007, PMID 17158163). Strain W303a. Condition: Grown in complete synthetic medium (CSM) when selection was required, or in rich medium (YPD) at 30°C. Temperature shift experiment: exponentially growing yeast cells grown in YPD (A600 = 0.8 − 1.2) at 37°C for 1 h. Transcription factor gene deletion. Genes positively regulated (136):
TOS1, RPL21A, YBR197C, ALG7, PCA1, VAC17, HIS4, FRM2, YCL002C, CPR4, CDC13, SHR3, GGC1, PMT5, KNH1, NOP1, LCB2, INO2, YCF1, HOM2, NPL3, YHP1, RMD6, CAN1, HAT2,
GLY1, YEA6, PMI40, GCD11, FCY21, FCY22, ARG56, PTC2, MET6, SCS2, PAB1, PHO4, ZRT1, NCS6, ARO8, STR3, SEC27, YGK1, GUP1, RPL7A, GSC2, MUP1, ART5, DRN1, CLB1,
RPS23A, RTS3, ADE3, TNA1, RPL8A, RPL14B, ERC1, FSH1, GIC1, TRM5, GGA2, IMD2, STH1, SIM1, QDR2, GPP1, MET28, CIS3, YJL028W, RNR2, VTC4, OPI3, MOG1, CPA2, MET5,
PMT4, PTM1, TTI1, MET14, DYN1, SRP40, CMS1, SSL1, LCL2, NNT1, MET17, FKS1, ILV5, HUG1, HXT2, PEX12, YMR027W, AIP1, WSC2, CAF120, ADE12, YCK2, AVT4, RPS7B, YNL095C,
TCB2, RPL9B, ALR1, ARG1, HTZ1, ENV9, SRL1, SNF2, RRS1, SPS4, SFG1, SCP1, SUI3, SVS1, YPL136W, HHO1, RPL21B, VTC3, NHP6A, CLB2, MET16, PHO11, IMD1, YAR075W, BNA4,
ALG3, PTC3, HEK2, SHE1, SCT1, ALK2, HTB2, CSG2, REB1, ARG3, YIR017W-A

Microarray analysis - WT vs TF Deletion (indirect evidence; Reimand 2010, PMID 20385592). Strain BY4741; S288C; R1158. Condition: Standard YPD conditions Dataset ewxtracted from The Longhorn Array Database (LAD). Transcription factor gene deletion. Genes negatively regulated (595):
PAU8, TDA8, YAL064W, RXT2, VID24, BMT2, CNS1, POP7, NPL4, NGR1, HPC2, MCX1, ENP1, MTC4, REI1, SLM6, BSD2, VBA2, PAU24, HMLALPHA2, KAR4, SPB1, RRP7, CIT2, RBP95,
PHO87, MATALPHA2, BUD23, SRB8, HMRA2, HMRA1, PAU3, SHS1, SAS10, RPN5, CDC48, NSE4, QRI7, SYO1, YDL062W, SLM3, YDL032W, FAL1, REG1, YDR029W, FIN1, TAF12, GIR2, TAF10, CDC37,
NGG1, CSN9, SND1, MSS116, RKM2, GCD6, GTB1, RTT103, YDR290W, BFR2, GIC2, SSF2, RAD34, MCM21, YFT2, YSP2, SBE2, GGA1, MOR1, ARO10, HEH2, MFA1, STP1, PRP3, KRE28,
YDR541C, PAU10, GTA1, EDC3, NOP16, NUG1, RSM18, SWI4, YCK3, LCP5, VFA1, RAD24, AAD6, MIL1, GYP8, BUD27, PAU5, HSP12, IES1, NIC96, YPI1, RPN11, FAR7, UBP6, ROG3,
SMC2, IRC5, ERJ5, COS12, DOC1, OST5, YGL177W, SAE2, ROK1, COQ8, NSA1, MAD1, PYC1, SDS23, RPT6, RNA15, AGA2, SCL1, TFG2, SEC9, SNU71, UFD1, YGR067C, PAC10, UTP22,
PRP31, GTF1, DAM1, YGR117C, NUP57, SYF2, YGR130C, TPO2, ENP2, YGR151C, YGR153W, RTS3, PBP1, TFG1, FYV8, CIR1, NOP19, SCW4, PXR1, PAU12, PAU13, ARN1, GOS1, OCA5, DUR3,
OTU2, VMA22, RRP3, SSF1, PCL5, LRP1, KSP1, RPF1, YNG2, SET1, YHR131C, ARO9, CRP1, IMP3, LIN1, YAP1801, UTP9, RIX1, PPX1, PAU14, GUT2, SLN1, NDC80, TPM2, RRT14,
FMC1, UTP25, YRB2, MET30, PKP1, CKA1, FAF1, SNL1, DJP1, MSL1, STS1, SQT1, DAL7, RPA34, NCA3, ASF1, GZF3, NOP9, ABM1, JHD2, STR2, DAN1, DAN4, DAL5, AAD10,
HXT16, PAU16, YKL222C, EBP2, LTV1, APL2, RCI50, RRN3, SSH4, YKL123W, SRP21, HAP4, SLD2, APE1, CAB3, SMY1, MUD2, STB6, OSI1, YKL070W, YKL069W, MSN4, CSE4, ELM1, ANR2,
PRI2, PHD1, VPS24, RGT1, TFA1, SKA1, CDC16, HCS1, ATP7, PRP40, UFD4, PRY2, YPT52, MIC60, NTR2, SET3, UTH1, OAF3, ESL2, SKG1, VBA5, YLL066C, PAU18, RIX7, KNS1,
SFI1, PPR1, SNF7, SED5, PAU23, FYV7, BUD20, SIC1, SMC4, GAA1, GIS3, KIN2, REX3, YLR112W, CLF1, DCN1, TIS11, PUT1, GID11, YLR162W, MAS1, YLR171W, SWI6, RSA3, YLR225C,
GPN3, CDD1, BOP2, CMG1, PIG1, DBP9, YLR280C, YLR294C, ATP14, CDC3, PEX30, YLR334C, ATG33, RSC2, SMC6, VPS33, SKI2, BER1, ATG23, LSM3, YLR458W, YLR460C, PAU4, YLR463C, YLR465C,
YRF1-5, MSC1, GTR1, NAB6, ARG81, YML090W, POB3, HUG1, SPC2, CYB2, YML053C, RRN11, YMD8, TAF11, YAP1, GIS4, TAF4, BUD22, ARA2, YMR046W-A, FAR3, SNZ1, SPG4, YMR114C, GAT2,
PSO2, RPS16A, YMR158C-A, CVM1, PAI3, YMR181C, RGM1, SPG5, PET111, ATR2, NGL2, HSH155, SNO4, DDI2, THI12, KRI1, POP3, YNL266W, MPA43, JJJ1, DUG3, RHO5, YGP1, PGA1, YNL134C,
DCP2, NOP15, END3, MKS1, MSK1, RNH201, AQR1, SNI445, NCE103, CIT1, RPC34, VPS27, PRP2, ATP23, YNR025C, SEC12, AGA1, FPK1, NOG2, ESF2, BIO5, YNR066C, YNR071C, HXT17, PAU6,
YNR077C, PAU20, HPF1, SPT20, PPM2, RTC1, BSC6, MCH4, YOL118C, YOL106W, MDM20, THP1, SDH5, NBA1, HST1, RTG1, INP54, DDR2, YOL046C, NTG2, NOP12, PRE6, YOL037C, GAS5, YOL029C,
PLB3, TSR3, TIR4, AHC1, HMS1, SHE4, PEP12, YOR053W, ASE1, LPL1, YOR062C, VAM10, UFE1, SKI7, BUD21, ARF3, ULS1, PEX27, TOA1, SLK19, GEP3, PTP2, SPR2, AIM41, YOR225W,
ISU2, HER1, HES1, ESA1, TMA16, RPT4, RPN8, RIM20, YOR282W, RRP36, YOR289W, YOR292C, YOR302W, CPA1, ISW2, RRG7, FAA1, YOR333C, MRS2, YOR338W, MNE1, PDE2, NDD1, ALD4, RDR1,
FRE3, FDH1, YOR389W, PAU21, HSP32, YPL278C, PBI1, PLC1, DIP5, CUB1, NSL1, YPL229W, CET1, FLC1, LEA1, IPL1, YPL205C, HRR25, AFT2, RSA1, GUP2, TCO89, NIP100, NOP53, POC4,
SPP1, YPL136W, MRP51, CQD1, DPC25, SYH1, YPL088W, LGE1, LEE1, ARL3, DIG1, YPL044C, NOP4, SSN3, MET31, SKS1, RMI1, ULP1, TAF3, PDH1, YPR002C-A, HAA1, RLF2, ATP20, IRC16,
TIP41, THP3, JID1, ROX1, OPY2, YPR076W, URN1, MTW1, MAK16, PAU7, YAT1, YAR053W, YAR070C, YBL112C, YBL109W, RTG3, ROX3, AAR2, ECM13, PRE7, EDS1, ATP3, MUM2, CNM1, ECM2,
YBR071W, YJL086C, PRY1, UTP18, NSP1, LOH1, HCA4, YPL276W, FDH2, YAR009C, YDR034C-C, YDR098C-A, YDR170W-A, YDR210C-C, YDR210W-A, YDR316W-A, YDR365W-B, YDR365W-A, YER138C, YER137C-A, YER159C-A, YGR038C-A, YGR038C-B, YAR010C, YGR027W-A,
YGR109W-B, YGR161C-C, YHL009W-A, YIL171W, YIL080W, YJR027W, YJR028W, YJL114W, YJR026W, YLR035C-A, YLR157C-A, YLR227W-A, YLR256W-A, YLR410W-A, YML040W, YMR045C, YNL284C-A, YNL054W-A, YOL103W-B, YOL103W-A, HXT12, YOR192C-A, YOR343W-B, YOR343W-A, YPL257W-A,
YPL257W-B, YPL060C-A, YBL005W-A, YBR012W-A, YBL101W-A, YCL020W, YDR261W-A, YFL002W-B, YGR161W-A, YGR161W-B, YHR214C-B, YHR214C-C, YJR029W, YLR410W-B, YML045W-A, YMR046C, YMR050C, YMR051C, YOR192C-B, YPR158W-B

Microarray analysis - WT vs TF Deletion (indirect evidence; Reimand 2010, PMID 20385592). Strain BY4741; S288C; R1158. Condition: Standard YPD conditions Dataset ewxtracted from The Longhorn Array Database (LAD). Transcription factor gene deletion. Genes positively regulated (690):
PHO3, PHO5, SND3, YSA1, TEF2, TPS1, VMA2, ADH5, RTC2, TOS1, EHT1, YBR178W, GDT1, RPS9B, RPL21A, PGI1, KTR3, YBR220C, PDB1, OM14, ARO4, DUT1, TSC10, SSH1, YBR287W,
PHO89, CHA1, APA1, PDI1, GLK1, HIS4, BUD3, ILV6, YCP4, PGK1, YCR013C, HSP30, RIM1, RPS14A, ELO2, IMG1, CPR4, YCR087W, YCR087C-A, SSB1, ARF1, RPL35A, CMR1, RPL41B, RPP1B,
PMT1, SUB2, RPS16B, RPL13A, RPP1A, MDH3, RPL31A, RPS29B, RAD59, YDL041W, YDL023C, GPD1, NOP1, RPL4B, TPI1, RPS13, IPT1, RLI1, YDR094W, YDR095C, MRPL1, CCW22, YDR154C, CPR1, HOM2,
HMO1, UPS3, YDR187C, YDR209C, CPP2, TCP1, HTB1, HTA1, ADK1, RTN1, PAM1, EXG2, PMP3, PHM6, SUR2, PRO1, CFT1, ASP1, YDR341C, SVF1, TRR1, TRP4, RPP2B, RVS167, IAT4,
YDR396W, NCB2, HPT1, RPB7, ADE8, YDR417C, RPL12B, NPL3, RPS17B, RPS18A, GUK1, RPL27B, YDR476C, PHO8, SLD5, RPL37B, SAM2, SDH7, GRX2, API2, YDR537C, AVT2, PCM1, RPL12A, GLY1,
YEL045C, GDA1, HYP2, VMA3, SNU13, URA3, PMP2, YEL008W, MIT1, PMI40, NTF2, PRO3, GCD11, CHO1, GAL83, ARB1, MXR1, SAH1, ERG28, HOM3, HIS1, RPL34A, HMF1, GPP2, THO1,
VTC1, ALD5, RPS24A, MET6, RPS8B, SSA4, MAM1, RPL23B, SHO1, YER119C-A, SCS2, RPS26B, YER152C, OXA1, MYG1, PAB1, BMH1, PDA1, SEC53, ACT1, RPL22B, HAC1, FRS2, LPD1, WWM1,
VTC2, YFR018C, ATG18, RPL2A, RPL29, BNA6, RET2, VEL1, HXK2, ADE57, SAP4, VRG4, SDT1, EMP24, RPS26A, HUR1, YGL159W, RPL9A, RPL1B, RPS2, SNF4, RMD9, RPL28, YGL102C, HNM1,
RPL7A, YGL052W, HEM2, RPL24A, RPL30, KAP122, ERG4, LEU1, ERP6, ERG26, PEX31, STF2, YGR018C, UGA1, RPS25A, TIM21, RPL26B, ACB1, RME1, SCM4, YGR051C, ADE6, SPT4, SMD1, MRP13,
RPL11B, PDC6, DRN1, RPS23A, PPT1, ASN2, RPL24B, CYS4, CHO2, NSR1, YGR176W, TIM13, TDH3, YCH1, ZPR1, RPS0A, YHB1, KEL2, PFK1, ENO1, GND2, MTM1, YGR259C, TNA1, YTA7,
ZUO1, RPL8A, GUT1, AIM17, RPS20, LAG1, RPL14B, TIM10, RPL27A, YSC83, DED81, YHR020W, RPS27B, THR1, VMA16, YHI9, CPR2, DYS1, SAM35, STE12, HXT4, KIC1, GGA2, CTM1, APE4,
CIA2, EPT1, IGO2, NSG1, YCK1, SPL2, RPL42B, CHS7, DSE2, SOL3, ENO2, CTR2, OYE2, GND1, EGD2, RPS4B, BAT1, PHO12, IMD2, RPL40A, FLX1, RPL16A, CSM2, AYR1, SIM1,
QDR2, HIS5, LYS12, THS1, SER33, RPS24B, RGI2, GPP1, RPL34B, MMF1, BCY1, HIS6, RPL2B, BAR1, YIL001W, DAL1, LYS1, ELO1, SOP4, RPS14B, RPS22A, GON7, MNN11, RPL17B, ASG7,
ERG20, TPK1, CIS3, IDS2, TIF2, GLG2, RPS21B, LCB3, RPE1, YJL119C, GSH1, MRPL49, YJL027C, RNR2, VTC4, YJL007C, TDH2, YJR015W, ILV3, MDE1, BNA1, POL32, SSC1, ANB1, CYC1,
OSM1, LIA1, MOG1, RPL43B, URA8, SOD1, ADO1, ILM1, RPS5, YJR124C, NMD5, XPT1, TIM8, HOM6, PMT4, RPS4A, YJR146W, HMS2, OXP1, PTK1, ACP1, FAS1, RPL17A, PIR1, RPS27A,
YKL153W, GPM1, NNR2, PGM1, OAC1, YKL097C, CWP1, SRX1, MDH1, HOT13, TEF4, YNK1, YKL066W, FBA1, TOA2, TMA19, YKL033W-A, YKL030W, MAE1, GPX1, URA6, RPL14A, MET14, MRS4, YSR3,
RPS21A, TIF1, PAM17, OMA1, RPL40B, MMP1, YLL059C, AQY2, FRE6, RPL8B, PRP19, SSA2, DNM1, CMS1, PAM18, YLR012C, AAT2, ADE16, RPL15A, AFB1, TRX1, PDC1, RPS0B, ERG3, SHM2,
RPL22A, BUD28, RPL10, YLR076C, ERG27, YLR101C, LCL2, CCW12, PDC5, ACS2, RPS31, YLR179C, SAM1, RPL37A, NCW2, NOP56, FRE1, BNA5, MAP1, YEF3, YLR257W, HSP60, RPS28B, SEC22, CTS1,
RPS30A, GSP1, EXG1, HRI1, ACO1, RPL38, RPS25B, NUP2, YLR339C, RPP0, RPL26A, YLR349W, TAL1, ILV5, ADE13, RPS22B, ELO3, SEC61, YLR379W, CSR1, RPS29A, DUS4, IMD3, CAR2, RPS1A,
VMA6, RPL6B, SST2, ERG13, PHO84, ALO1, RPL6A, RPS1B, SML1, IMD4, TSA1, RPS18B, RPS17A, APT1, ERG6, PLB2, HXT2, CLU1, ERG5, YMR027W, CCS1, ADH3, AIP1, ILV2, ASC1,
YMR119W-A, ADE17, RPL15B, DPI35, RPL13B, TIF34, SWP1, YIM1, DDR48, YMR173W-A, RPL36A, ERG2, TOM40, PFK2, ERG12, GAS3, RPS10B, RPL20A, ZRC1, RSN1, TDA1, GOT1, LCB1, PRC1, ADH2,
GAS1, YMR315W, DIA1, EGT2, RPS19B, RPL18B, CAF40, WSC2, GIS2, SUI1, ADE12, PPN2, RAP1, RPS3, RPL42A, RPS7B, MKT1, TOM7, RPL16B, RPL9B, SUN4, YIP3, YNL043C, IDH1, PYP1,
NRM1, YNR042W, MVD1, LYS9, GRE2, YOL150C, PEX11, CDC33, PFK27, RPL25, RPS19A, RPL18A, ADH1, MET22, GPD2, SPE2, RPS15, RPP2A, CMK2, YOL014W, HTZ1, IZH2, TOM6, RPL3, RPS7A,
CEX1, WTM1, RPL33B, SRL1, YOR248W, NAT5, CAF20, YOR277C, RPS10A, MBF1, RPL20B, SFG1, PRO2, ALA1, GDS1, SCP1, RPS12, YOR385W, ERR2, SAM4, YAH1, RPL36B, HSP82, SUI3, FAS2,
NEW1, RPL1A, SAR1, TYW1, ETL1, RPL7B, YPL197C, KES1, RPL33A, YPL142C, COX11, RPL5, CAR1, SSU1, RPS6A, YDC1, RPS9A, RPL21B, HTC1, ALD6, GRX5, SUR1, CAM1, EGD1, PMA2,
SVL3, ERG10, VTC3, CIP1, RPA135, YOP1, RPL43A, YPR044C, NHP6A, BRR1, YPR059C, SPE3, TKL1, MEP3, ORC4, GDH3, BDH2, BDH1, AIM2, GCV3, CDC19, PMT2, CYS3, SSA1, EFB1,
ADE1, PHO11, YAR075W, BNA4, RPL32, RPL23A, YBL083C, ALG3, YBL077W, RPS8A, YBL065W, HEK2, RPL19B, FMT1, HTB2, GPI18, RCR1, IPP1, FUR4, OLA1, RPL4A, SCO1, FAT1, ZTA1, RPS11B,
RFS1, ECM33, MIS1, RPL19A, SIP4, SCP160, PRY3, ZAP1, TDH1, NUP192, KAR2, YBR219C, MIP6, YER087C-A, YLL044W

RNA-seq - wt vs TF overexpression (indirect evidence; PMID 39994647). Strain CEN.PK2-1D. Condition: YPD medium (15h) (diauxic shift). Genes negatively regulated (527):
PHO3, YBR096W, YMC2, CYC8, AGP2, BMT2, SLI15, AMN1, TOS1, AAG1, HIS7, DUT1, SUL1, GEX1, CHA1, VAC17, MRC1, SRO9, HBN1, AGP1, ADY2, RBP95, YCR022C, YCR043C, TAH1,
BUD31, HCM1, RSA4, YCR087C-A, HO, DTD1, GDH2, YDL211C, GGC1, NRP1, PCL2, YDL085C-A, RAD59, PRM7, BSC1, NOP1, MCD1, GCV1, FAL1, YDR042C, BAP3, RRP1, GRX3, YDR102C, VBA4,
MKC7, SWI5, SPR28, PCF11, RKM4, EXG2, HEL2, MSW1, BFR2, RSC3, GIC2, UTP4, YSP2, EAF1, CTS2, RGA2, ARO10, ATO3, TRS120, DOT1, YDR444W, UTP6, YHP1, GIN4, GNP1,
SPS2, HLR1, IRC4, RMD6, DLD3, YEL067C, SIT1, CAN1, UTR2, YAT2, FIR1, TPA1, FCY2, FCY22, VHR2, RNR1, MAM1, SWI4, LCP5, BUR6, RGD2, MOB2, EPL1, GAT1, WWM1,
DEG1, DCV1, ULI1, CDC14, RRT5, IRC7, COS12, RAI1, ARO8, SUT1, ARI1, PRP43, YGK1, SRM1, NUP145, AFT1, RPB9, ALK1, BIL2, BRP1, MSB2, YGR039W, YGR050C, YGR054W, MUP1,
VHT1, ART5, SLX9, UTP22, CLB1, CLB6, UTP8, RSR1, YGR153W, TYS1, YCH1, ADE3, SER2, SLI1, TOS2, AZR1, DIE2, TNA1, MES1, YGR266W, YGR273C, SCW4, DFP4, ARD1, YHR033W,
NCP1, DOG2, INM1, CIC1, GIC1, SSF1, TRM5, STE12, EPT1, FUR1, ARO9, DCD1, IMP3, SKG6, MPC2, SPC97, PFS1, UTP9, IMD2, CSS1, AIM20, PAN6, AXL2, SIM1, QDR2,
RHO3, YIL108W, SHQ1, AIR1, YIL060W, FAA3, MRS1, DAL1, DAL7, DAL3, PAU15, REE1, YJL213W, OPT1, CBP1, NUC1, CDC6, YJL193W, SWE1, RBH1, CIS3, FAR1, MRS3, ALB1, YJL118W,
GZF3, YJL107C, RRN7, MPS3, RPC17, RBH2, POL32, CYC1, KCH1, RPA12, SFC1, JJJ3, YJR124C, BAT2, DAL5, PGU1, PRS1, EBP2, TPK3, MCD4, PMU1, OAC1, SLD2, GFA1, HSL1,
CWP1, MIF2, TEF4, DHR2, NUP100, YKL033W-A, IXR1, MAE1, PRY2, YKR015C, GCN3, DAL80, GAP1, UTP30, MSA2, SRP40, PTR2, MHT1, MMP1, GRC3, RIX7, SOF1, SPO75, PAM18, SDO1,
IZH3, NFG1, STU2, SHM2, FRS1, BMT6, RFU1, RAX2, IOC2, CDC45, SLS1, RMP1, UPS2, YLR179C, SAM1, TOS4, EMG1, PWP1, NOP56, UTP13, RPS28B, PDR8, BOP2, YCS4, NNT1,
YLR296W, MET17, CDA1, CDA2, SPH1, DIC1, GRX8, ELO3, DUS4, UTP21, YLR415C, TSR2, DIF1, RPL6B, TUB3, PHO84, DAT1, VPS9, DUS1, OGG1, NTE1, HUG1, IMD4, SUR7, RRN11,
CAT2, YOX1, UNG1, YML018C, HXT2, PEX9, HOF1, ARG80, BUB2, CTF18, YMR082C, UTP15, SNO1, PKR1, FDO1, MME1, MMT1, SPT21, GCV2, CLN1, YHM2, ATR2, ADE4, ADH2, GAS1,
YMR317W, ADH6, EGT2, STB1, TOS6, CLA4, PCL1, WSC2, MET2, TOF1, ALP1, CRS1, SIN4, BNI4, KAR1, IPI3, BNI5, YNL162W-A, MEP2, AAH1, NAF1, RPC19, POL1, RNH201, SUN4,
YNL046W, YNL034W, HHF2, HDA1, YNL018C, ATO2, NRM1, URK1, SEC12, MRX15, COQ2, NOG2, ESF2, BIO5, BIO4, AAD15, YOL160W, HPF1, PFK27, TRM13, TRM11, YOL107W, WRS1, MSH2, REX4,
